fadB2 (3-hydroxybutyryl-CoA dehydrogenase, P9WNP7), Mycobacterium tuberculosis H37Rv
============================================================

Lipid metabolism enzyme curated in SwissLipids (SLP:000001179). Curated reactions: 2.

1. acetoacetyl-CoA + NADH + H(+) => 3-hydroxybutanoyl-CoA + NAD(+) (RHEA:42050)
2. NAD+ + 3-hydroxybutanoyl-CoA(4-) => NADH + acetoacetyl-CoA + H+ (RHEA:42049)